PGAP6
Organism: Homo sapiens
Protein name: Post-GPI attachment to proteins factor 6

Ligands in cell-cell communication lists:
1. LY6G5C (Lymphocyte antigen 6 complex locus protein G5c): listed by EMBRACE (via LIANA), NicheNet v2, OmniPath ligrecextra